Thiele2013 - Lateral ventricle neuronal cells

The model of lateral ventricle neuronal cells metabolism is derived from the community-driven global reconstruction of human metabolism (version 2.02, MODEL1109130000 ).

This model is described in the article:

Thiele I, et al .
Nature Biotechnology

Abstract:

Multiple models of human metabolism have been reconstructed, but each represents only a subset of our knowledge. Here we describe Recon 2, a community-driven, consensus 'metabolic reconstruction', which is the most comprehensive representation of human metabolism that is applicable to computational modeling. Compared with its predecessors, the reconstruction has improved topological and functional features, including ~2x more reactions and ~1.7x more unique metabolites. Using Recon 2 we predicted changes in metabolite biomarkers for 49 inborn errors of metabolism with 77% accuracy when compared to experimental data. Mapping metabolomic data and drug information onto Recon 2 demonstrates its potential for integrating and analyzing diverse data types. Using protein expression data, we automatically generated a compendium of 65 cell type-specific models, providing a basis for manual curation or investigation of cell-specific metabolic properties. Recon 2 will facilitate many future biomedical studies and is freely available at http://humanmetabolism.org/.

To the extent possible under law, all copyright and related or neighbouring rights to this encoded model have been dedicated to the public domain worldwide. Please refer to CC0 Public Domain Dedication for more information.
Publication: A community-driven global reconstruction of human metabolism. | Thiele I, Swainston N, Fleming RM, Hoppe A, Sahoo S, Aurich MK, Haraldsdottir H, Mo ML, Rolfsson O, Stobbe MD, Thorleifsson SG, Agren R, Bölling C, Bordel S, Chavali AK, Dobson P, Dunn WB, Endler L, Hala D, Hucka M, Hull D, Jameson D, Jamshidi N, Jonsson JJ, Juty N, Keating SM, Nookaew I, Le Novère N, Malys N, Mazein A, Papin JA, Price ND, Selkov E Sr, Sigurdsson MI, Simeonidis E, Sonnenschein N, Smallbone K, Sorokin A, van Beek JH, Weichart D, Goryanin I, Nielsen J, Westerhoff HV, Kell DB, Mendes P, Palsson BØ | Nature biotechnology , 5/ 2013 , Volume 31 , pages: 419-425 , PubMed ID: 23455439 | Center for Systems Biology, University of Iceland, Reykjavik, Iceland. [e-mail removed] | Multiple models of human metabolism have been reconstructed, but each represents only a subset of our knowledge. Here we describe Recon 2, a community-driven, consensus 'metabolic reconstruction', which is the most comprehensive representation of human metabolism that is applicable to computational modeling. Compared with its predecessors, the reconstruction has improved topological and functional features, including ∼2× more reactions and ∼1.7× more unique metabolites. Using Recon 2 we predicted changes in metabolite biomarkers for 49 inborn errors of metabolism with 77% accuracy when compared to experimental data. Mapping metabolomic data and drug information onto Recon 2 demonstrates its potential for integrating and analyzing diverse data types. Using protein expression data, we automatically generated a compendium of 65 cell type-specific models, providing a basis for manual curation or investigation of cell-specific metabolic properties. Recon 2 will facilitate many future biomedical studies and is freely available at http://humanmetabolism.org/.

Format: SBML (L2V4)

Annotations: isDerivedFrom; BioModels Database MODEL1109130000; is; BioModels Database MODEL1310110040; isDescribedBy; PubMed 23455439; occursIn; Taxonomy Homo sapiens; Brenda Tissue Ontology lateral ventricle; isVersionOf

This describes Thiele2013 - Lateral ventricle neuronal cells (BioModels MODEL1310110040).